Regulon: ModE regulon
Organism: Citrobacter koseri ATCC BAA-895
Source: RegPrecise 3
Regulator type: Transcription factor
Regulation mode: repressor (activator)
Size: 13 genes in 6 operons
Method: comparative genomics reconstruction; positions are relative to the first gene's start codon
Biological process: Molybdopterin biosynthesis; Molybdenum homeostasis
Effector: Molybdate
Regulator family: ModE
Regulator locus tag: CKO_02374
Regulog: ModE - Enterobacteriales

Regulated operons:
Operon omp_mod
  Site: CGTAATATAAATTTTTACATAACG at -37 (score 6.1)
  omp_mod (CKO_02385): predicted TonB dependent outer mebrane transporter for molybdenum
Operon ECA3096-ECA3093
  Site: CGTTGTATACTAATATATATATCG at -42 (score 6)
  ECA3096 (CKO_04383): putative ABC-transporter periplasmic-binding component
  ECA3093 (CKO_04382): putative ABC-transporter, molybdenum-binding periplasmic protein
Operon moaA-moaB-moaC-moaD-moaE
  Site: CGCTATATACATGATTATATAGCG at -189 (score 6.9)
  moaA (CKO_02345): Molybdenum cofactor biosynthesis protein MoaA
  moaB (CKO_02344): Molybdenum cofactor biosynthesis protein MoaB
  moaC (CKO_02343): Molybdenum cofactor biosynthesis protein MoaC
  moaD (CKO_02342): Molybdenum cofactor biosynthesis protein MoaD
  moaE (CKO_02341): Molybdenum cofactor biosynthesis protein MoaE
Operon modA-modB-modC
  Site: CGCTATATTTGCGCCTACATAACG at -43 (score 6.3)
  modA (CKO_02372): Molybdenum ABC transporter, periplasmic molybdenum-binding protein ModA (TC 3.A.1.8.1)
  modB (CKO_02371): Molybdenum transport system permease protein ModB (TC 3.A.1.8.1)
  modC (CKO_02370): Molybdenum transport ATP-binding protein ModC (TC 3.A.1.8.1)
Operon yghW
  Site: CGCTATATAATTTGTTATATAGCG at -36 (score 6.5)
  yghW (CKO_04392): hypothetical protein
Operon dmsA
  Sites: CATTATATACAAAACTATATAGCG at -100 (score 6.3); CGTTGTATAAATAACTACATAACG at -69 (score 6.6)
  dmsA (CKO_02177): Anaerobic dimethyl sulfoxide reductase chain A (EC 1.8.99.-)
